Reaction catalysed:
- (S)-allantoin = (R)-allantoin
Rhea reactions: (S)-allantoin = (R)-allantoin (RHEA:10804)

Swiss-Prot proteins (2 in 2 organisms):
- Klebsiella pneumoniae subsp. pneumoniae (strain ATCC 700721 / MGH 78578): hpxA (A6T9E8)
- Pseudomonas fluorescens biotype A: NCTC10038_04566 (E3SAZ9)

This is EC 5.1.99.3, allantoin racemase.
Class: Isomerases (EC 5.-.-.-) > Racemases and epimerases (EC 5.1.-.-) > Acting on other compounds (EC 5.1.99.-)
